SynGO synapse annotation of Atp2b2
GO-CAM causal activity model. Organism: Rattus norvegicus.
Rationale: PMCA2 is highly enriched in docked vesicles/active zone membrane fraction relative to free SV fraction. Similar ratio found for PMCA1 in the same paper. 18/01/2017 Pim Note - Because enriched in AZ and not in free SV AT2B2 is presumably localized to the AZ membrane, not in SVs.. Experimental description: Results: "To isolate docking complexes from **rat brain**, we first prepared synaptosomes and subjected them to limited proteolysis to dissociate pre- and postsynaptic membranes (Figure 1A)." p. 286

Annotated activities:
1. activity of Atp2b2 [PMID 23622064]
   occurs in: presynaptic active zone membrane (part of GABA-ergic synapse (part of brain)) [PMID 23622064]
2. activity of Atp2b2 [PMID 23622064]
   occurs in: presynaptic active zone membrane (part of glutamatergic synapse (part of brain)) [PMID 23622064]

Gene products: Atp2b2